Thrombospondin 1 complex
Organism: Mus musculus
Complex Portal accession: CPX-3022
Assembly: Homotrimer

Secreted glycoprotein that functions during the tissue remodeling that is associated with development, wound healing, synaptogenesis, angiogenesis, and cancer. Through its interactions with proteins and proteoglycans, such as glycosaminoglycans, low density lipoprotein receptor-related protein-1, various integrins, calreticulin, and fibrinogen, TSP-1 functions at the interface of the cell membrane and the extracellular matrix to regulate matrix structure and cellular behaviour.

Gene Ontology: calcium ion binding (GO:0005509); collagen binding (GO:0005518); thrombospondin complex (GO:1990341); integrin binding (GO:0005178); endothelial cell-cell adhesion (GO:0071603)

Components:
Thbs1 (Thrombospondin-1, UniProt P35441), 3 copies

Evidence: biological system reconstruction evidence based on inference from background scientific knowledge used in manual assertion (ECO:0005547)